# progesterone monooxygenase
EC 1.14.99.4
Class: Oxidoreductases > Acting on paired donors, with incorporation or reduction of molecular oxygen > Miscellaneous
Systematic name: progesterone,hydrogen-donor:oxygen oxidoreductase (hydroxylating)
Also called: progesterone hydroxylase

Reaction
* progesterone + reduced acceptor + O2 = testosterone acetate + acceptor + H2O

Reactions in KEGG
* Progesterone + Reduced acceptor + Oxygen <=> Testosterone acetate + Acceptor + H2O (R02212)

Substrates
* progesterone; reduced acceptor; O2

Products
* testosterone acetate; acceptor; H2O

Comment
* Has a wide specificity. A single enzyme from ascomycete the Neonectria radicicola (EC 1.14.13.54 ketosteroid monooxygenase) catalyses both this reaction and that catalysed by EC 1.14.99.12 androst-4-ene-3,17-dione monooxygenase.

History
* EC 1.14.99.4 created 1972, modified 1999

References
* Rahm MA and Sih CJ. Mechanisms of steroid oxidation by microorganisms. XI. Enzymatic cleavage of the pregnane side chain. J Biol Chem 241:3615-23 (1966) PMID:5950688
